Organism: Homo sapiens
Source: OmniPath curated transcription factor targets

Targets, with the resources that list them (1):
- CUX2 (cut like homeobox 2): CollecTRI, SIGNOR; PMID 30770393

Transcription factor: LMX1A (LIM homeobox transcription factor 1 alpha)
